S-formylglutathionate(1-) (Homo sapiens): relations recorded in Recon X
Pathway Commons derived these pairs by rule from the database's reactions. Any PMIDs belong to those reactions, and may not test the pair.

S-formylglutathionate(1-) is produced from S-(hydroxymethyl)glutathione(1-) [PMID 18288723]; formaldehyde [PMID 4436331, 8460164]; formate [PMID 4436331, 8460164]; glutathionate(1-) [PMID 4436331, 8460164].
S-formylglutathionate(1-) is used to produce S-(hydroxymethyl)glutathione(1-) [PMID 18288723]; formaldehyde [PMID 4436331, 8460164]; formate [PMID 4436331, 8460164]; glutathionate(1-) [PMID 4436331, 8460164].